Text mining of the figure suggests these Homo sapiens genes: HDAC6, MDM2, SIRT1, GSK3B, MAX, ELK1, E2F1, SIRT2, HDAC3

Caption: Effect of acetylation/deacetylation on proteins involved in the regulation of apoptosis: c-Myc, p53, E2F1, ERK1/2 and Akt. Inhibitors (iHDAC), but not sirtuins, increase the acetylation of c-Myc at lysine 323 and inhibit tumorigenesis which promotes the association of c-Myc with Max, a partner required for c-Myc activation. HDAC inhibitors downregulated c-Myc by blocking GSK-3 phosphorylation. HDAC3 deacetylates c-Myc at lysine 323, protecting the protein from ubiquitin-dependent proteolysis. c-Myc stimulates the expression of p53 and E2F1. Inhibition of the E2F1/p53 pathway prevents neuronal apoptosis. E2F1 acetylated at three lysines (K117, 120, and 125) promotes DNA double-strand break repair. The C-terminal lysines (K320, K373, K382) in p53 acetylation increases p53 activity in response to DNA damage. Upon DNA damage, the acetylation of p53 disrupts the interaction between Mdm2 and p53 and causes the activation of proapoptotic genes. Sirtuin 1 (SIRT1) can reduce neuronal apoptosis and cerebral edema by deacetylating p53. The HDAC6 inhibition reduces the amount of nuclear HDAC6 and therefore the interaction between HDAC6 and p53, which leads to an increase in p53 acetylation. ERK1/2 acetylation at lysine 72 (K72) reduces the enzyme activity towards transcription factor ELK1, a substrate of ERK1; ERK1/2 deacetylation by HDAC6 promotes ERK1 activation and prevents cell apoptosis. Protein kinase Bα (Akt) is acetylated at lysines 163 and 377 (K163, K377). The inhibition of HDAC6 leads to a decrease in the ability of Akt to bind PIP3. SIRT1 can also deacetylate and thus activate Akt and the Akt/GSK3 signaling pathway. HDAC3 binds to Akt and deacetylates it at lysine 20, promoting protein phosphorylation. Sirtuin1 (SIRT1) and Sirtuin2 (SIRT2) are involved in the deacetylation of Akt at lysines 14 and 20, which leads to the activation of the enzyme.
Paper: The Role of Post-Translational Acetylation and Deacetylation of Signaling Proteins and Transcription Factors after Cerebral Ischemia: Facts and Hypotheses. Svetlana Demyanenko, et al. Int J Mol Sci. 2021 Aug;22(15):7947. PMC8348732, F4
Pathway figure: Post-Translational Acetylation and Deacetylation of Signaling Proteins and Transcription Factors after Cerebral Ischemia: Facts and Hypotheses
